MRPL38: pathway-derived functional interactions
Reactome functional interaction network. Organism: Homo sapiens.

- MRPL38 is acted on by [catalysis, same complex, shared input] AURKAIP1, CHCHD1, DAP3, ERAL1, KGD4, MRPS10, MRPS11, MRPS12, MRPS14, MRPS15, MRPS16, MRPS17, MRPS18A, MRPS18B, MRPS18C, MRPS2, MRPS21, MRPS22, MRPS23, MRPS24, MRPS25, MRPS26, MRPS27, MRPS28, MRPS30, MRPS31, MRPS33, MRPS34, MRPS35, MRPS5, MRPS6, MRPS7, MRPS9, PTCD3.
- MRPL38 is acted on by [catalysis, shared input] MTIF2, MTIF3.
- MRPL38 is functionally linked, without direction, to [same complex, shared input] GFM1, GFM2, MRPL58, MRRF, MTRF1L, TUFM.
- MRPL38 is functionally linked, without direction, to [same complex] GADD45GIP1, MRPL1, MRPL10, MRPL11, MRPL12, MRPL13, MRPL14, MRPL15, MRPL16, MRPL17, MRPL18, MRPL19, MRPL2, MRPL20, MRPL21, MRPL22, MRPL23, MRPL24, MRPL27, MRPL28, MRPL3, MRPL30, MRPL32, MRPL33, MRPL34, MRPL35, MRPL36, MRPL37, MRPL39, MRPL4, MRPL40, MRPL41, MRPL42, MRPL43, MRPL44, MRPL45, MRPL46, MRPL47, MRPL48, MRPL49, MRPL50, MRPL51, MRPL52, MRPL53, MRPL54, MRPL55, MRPL57, MRPL9, OXA1L.